A compound

## Properties
  Formula: C19H28O3
  Exact mass: 304.2038
  Mol weight: 304.42

## Reactions
  Dehydroepiandrosterone + H+ + Oxygen + NADPH <=> this compound + NADP+ + H2O (R03408, EC 1.14.14.1, 1.14.14.-)
  16alpha-Hydroxyandrost-4-ene-3,17-dione + H+ + NADH <=> this compound + NAD+ (R04678, EC 1.1.1.145, 5.3.3.1)

## Pathways
  Steroid hormone biosynthesis (map00140)

## Classification
  Lipids > ST  Sterol lipids > ST02 Steroids > ST0202 C19 steroids (androgens) and derivatives

The compound described above: 16alpha-Hydroxydehydroepiandrosterone
KEGG compound C05139
Also called: 5-Androstene-3beta,16alpha-diol-17-one

## Cross-references
  CAS: 1232-73-1
  PubChem: 7558
  ChEBI: 27771
  LIPIDMAPS: LMST02020064
  J-GLOBAL: J14.213A
